Text mining of the figure suggests these Homo sapiens genes: AMD1

Caption: Schematic representation of the purine biosynthetic pathway. Black arrows designate the de novo pathway, and gray arrows indicate the salvage pathways. Gly, glycine; GMP, guanosine 5′-monophosphate; Ade, adenine, Gua, guanine; Xan, xanthine. The gene names are italicized and correspond to the following enzymatic activities: PRS, PRPP synthetase; ADE4, PRPP amidotransferase; SHM1 and SHM2, serine hydroxymethyltransferase; IMD1, IMP dehydrogenase; AMD1, AMP deaminase; APT1, adenine phosphoribosyltransferase; XPT1, xanthine phosphoribosyltransferase; ADK1, adenylate kinase; RIB, riboflavin genes.
Paper: Purine Biosynthesis, Riboflavin Production, and Trophic-Phase Span Are Controlled by a Myb-Related Transcription Factor in the Fungus Ashbya gossypii . Laura Mateos, et al. Appl Environ Microbiol. 2006 Jul;72(7):5052-5060. PMC1489300, F1
Pathway figure: Schematic representation of the purine biosynthetic pathway
